Organism: Homo sapiens
Source: DisGeNet, disease

Members (2):
- OTX2, SHANK3

Category: SCHIZOPHRENIA 15